Pathway figure: Proposed model for the impact of targeted therapeutics, vemurafenib (PLX) and trametinib (TRA) on differentiated/pigmented phenotype of melanoma cells
Paper: Plasticity of Drug-Naïve and Vemurafenib- or Trametinib-Resistant Melanoma Cells in Execution of Differentiation/Pigmentation Program. Malgorzata Czyz, et al. J Oncol. 2019;2019:1697913. PMC6636509, F8
Text mining of the figure suggests these Homo sapiens genes: TRA, DCT, MITF, MC1R
Text mining of the figure suggests these Mus musculus genes: Dct, Mitf, Mc1r, cir

Caption: Proposed model for the impact of targeted therapeutics, vemurafenib (PLX) and trametinib (TRA) on differentiated/pigmented phenotype of melanoma cells. (a) Drug-naïve melanoma cells show patient-related variability in MITF-M level and execution of differentiation/pigmentation program. This is reflected in the predominance of either dedifferentiated phenotype (high percentages of MITFlow cells, marked in green) or differentiated phenotype (high percentages of MITFhigh cells, marked in red). Acute exposure to vemurafenib or trametinib could lead to increased expression of pigmentation-related genes in MITF-Mhigh melanoma cell lines. Contrary to effects of acute treatment, acquired drug resistance developed by MITF-Mhigh cells was not unidirectional and was accompanied either with enhanced level of MITF-M and expression of pigmentation-related genes or opposite, with dedifferentiation process. This dedifferentiation process can be either reversible or irreversible as demonstrated by changes induced by drug removal (“drug holiday”) followed by reexposure to drugs. In this study, MC1RR151C +/+ variant was harboured exclusively by irreversibly dedifferentiated MITF-Mlow melanomas, either drug-naïve or resistant to vemurafenib (both marked in green). (b) Simplified schematic illustration of the signalling pathway contributing to expression of pigmentation-related genes in melanoma. Receptor MC1R on melanocytes is activated by α-MSH mainly synthesized by keratinocytes in response to UV light, but on melanoma cells autocrine activation of MC1R can occur. Activated MC1R increases cAMP level causing activation of CREB, which is one of transcription factors regulating MITF-M expression. MITF-M induces expression of pigmentation-related genes, MLANA, PMEL, TYR, and DCT, among others. Our results strongly suggest that this pathway is not active in drug-naïve cells carrying MC1RR151C +/+ variant and drug-resistant melanoma cells that acquired a corresponding homozygous mutation. WT, nonmutated MC1R.
